Type: protein
Organism: Homo sapiens

Curated causal relations that act on it:
- PROK1 (Prokineticin-1) up-regulates [this protein] by binding.
  Evidence (PMID 12054613; Homo sapiens): The present study demonstrates that eg-vegf/prokineticin 1 and a peptide closely related to eg-vegf, prokineticin 2, are cognate ligands of two orphan g-protein-coupled receptors designated zaq (=eg-vegf/pk-r1) and i5e (=eg-vegf/pk-r2)

Regulated entity: PROKR1
Identifier: Q8TCW9
Protein name: Prokineticin receptor 1